Curated chemical-gene interactions, Comparative Toxicogenomics Database
Organism: Oryziinae

The compound binds to protein:
- ESR1, ESR2 (PMID 19913605)

Compound: 4-tert-octylphenol (MeSH C105260)
